microRNA: rno-miR-143-3p
Species: Rattus norvegicus
Database: miRTarBase
Content: experimentally tested microRNA to target interactions; genes are those of the organism named

Repressed targets with strong evidence (1):
- Mapk7 (mitogen-activated protein kinase 7): Western blot (site AGUUACUCUGCAGGUUCAUCUCA); PMID 22374674
